# 2-lysophosphatidate phosphatase
KEGG ortholog K23737
Symbol: NPC3
EC: 3.1.3.106

## Reactions catalysed
* 1-Acyl-sn-glycerol 3-phosphate + H2O <=> 1-Acylglycerol + Orthophosphate (R11527)

## Pathways
* Glycerolipid metabolism (map00561)
* Metabolic pathways (map01100)
* Biosynthesis of secondary metabolites (map01110)

## Functional classification
* Enzymes > 3. Hydrolases > 3.1  Acting on ester bonds > 3.1.3  Phosphoric-monoester hydrolases > 3.1.3.106  2-lysophosphatidate phosphatase

## Genes in model organisms
* Arabidopsis thaliana (thale cress): NPC3

## Cross-references
* GO: 0052642

## References
* Reddy VS et al. Functional characterization of lysophosphatidic acid phosphatase from Arabidopsis thaliana. Biochim Biophys Acta 1801:455-61 (2010) doi:10.1016/j.bbalip.2009.12.005
